RAI1: pathway-derived functional interactions
Reactome functional interaction network. Organism: Homo sapiens.

RAI1 acts on and is inhibited (-) by [activation, inhibition] HDAC3, NCOR1, NR1D1.
RAI1 is functionally linked, without direction, to [same reaction] EP300, NRIP1, PPARGC1A, RORA, RORC, SIRT1.